# Ferric reductase transmembrane component 3 (FRE3, YOR381W, UniProt Q08905); also called Ferric-chelate reductase 3

Organism: Saccharomyces cerevisiae S288C
EC: 1.16.1.9
Location: Cell membrane; Multi-pass membrane protein
General function: Involved in oxidoreductase activity
Specific function: Siderophore-iron reductase responsible for reducing extracellular iron prior to import. Catalyzes the reductive uptake of Fe(3+) bound to di- and trihydroxamate siderophores. Fe(3+) is reduced to Fe(2+), which then dissociates from the siderophore and can be imported by the high-affinity Fe(2+) transport complex in the plasma membrane

## Metabolites
Iron(3+); Iron(2+); NADPH; NADP

## Gene Ontology
Component: cell part; membrane part; intrinsic to membrane; integral to membrane
Function: catalytic activity; oxidoreductase activity; electron carrier activity; binding; nucleoside binding; purine nucleoside binding; adenyl nucleotide binding; FAD or FADH2 binding; ion binding; cation binding; metal ion binding; transition metal ion binding; iron ion binding
Process: metabolic process; oxidation reduction

## References
PMID 9169874, PMID 9726978, PMID 10341420, PMID 11120744, PMID 16847258